Relations of Homo sapiens ANXA2P2 in Comparative Toxicogenomics Database, through Pathway Commons
Gene-to-gene relations here were derived automatically, often by joining two papers through a shared chemical. They need not mean that one gene acts on the other.

ANXA2P2 has its expression controlled by NOG [PMID 27188386].
ANXA2P2 is affected by (-)-demecolcine [PMID 23649840]; Enterolactone [PMID 19167446]; antimycin A [PMID 33512557]; belinostat [PMID 26272509, 27188386]; benzo[a]pyrene [PMID 32234424]; bisphenol A [PMID 29275510]; bortezomib [PMID 20977926]; cadmium atom [PMID 23369406, 24376830]; chloropicrin [PMID 26352163]; coumestrol [PMID 19167446]; cyclosporin A [PMID 20106945]; dorsomorphin [PMID 27188386]; entinostat [PMID 26272509, 27188386]; lead(0) [PMID 19921347]; mercury dibromide [PMID 26272509, 27188386]; methylmercury chloride [PMID 28001369]; p-chloromercuribenzoic acid [PMID 26272509, 27188386]; panobinostat [PMID 26272509, 27188386]; phenylmercury acetate [PMID 26272509, 27188386]; rotenone [PMID 33512557]; sunitinib [PMID 31533062]; trichostatin A [PMID 24935251, 26272509, 27188386]; valproic acid [PMID 23179753, 24383497, 24935251, 26272509, 27188386, 28001369]; vorinostat [PMID 26272509, 27188386].